Caption: Inositol metabolism in B. subtilis. B. subtilis iol genes encoding enzymes for reactions in the inositol catabolic pathway and the respective intermediate compounds are shown. The intermediate compounds are myo-inositol (compound 1), D-chiro-inositol (compound 2), scyllo-inositol I (compound 3), scyllo-inosose (compound 4), 1-keto-D-chiro-inositol (compound 5), 3D-(3,5/4)-trihydroxycyclohexane-1,2-dione (compound 6), 5-deoxy-D-glucuronic acid (compound 7), 2-deoxy-5-keto-D-gluconic acid (compound 8), 2-deoxy-5-keto-D-gluconic acid 6-phosphate (compound 9), dihydroxyacetone phosphate (compound 10), malonic semialdehyde (compound 11), and acetyl-CoA (compound 12).
Paper: A cell factory of Bacillus subtilis engineered for the simple bioconversion of myo-inositol to scyllo-inositol, a potential therapeutic agent for Alzheimer's disease. Masaru Yamaoka, et al. Microb Cell Fact. 2011;10:69-69. PMC3176187, F1
Pathway figure: Inositol metabolism in B
